Reaction: ethanol + H(+) + butanoate = ethyl butanoate + H2O
Mass and charge balanced.
Compounds:
- ethanol (MNXM1108092; chebi:16236), C2H6O, charge 0, SMILES CCO
- H(+) (MNXM1; mnx:PROTON), H, charge 1, SMILES [H+]
- butanoate (MNXM458; chebi:17968), C4H7O2, charge -1, SMILES CCCC(=O)[O-]
- ethyl butanoate (MNXM11527; chebi:88764), C6H12O2, charge 0, SMILES CCCC(=O)OCC
- H2O (WATER; mnx:WATER), H2O, charge 0, SMILES [H]O[H]

The same reaction in each source database:
- SABIO-RK: H2O + Ethyl butanoate = Ethanol + Butanoate

Names: carboxylesterase; arylesterase
EC numbers: 3.1.1.1 (carboxylesterase); 3.1.1.2 (arylesterase)
Source identifiers: SABIO-RK 10558
MetaNetX MNXR129829
